ykgA to ykgB operon
Bacillus subtilis 168, SubtiWiki

Genes in order:
1. ykgA (BSU_13020): unknown
2. ykgB (BSU_13010): 6-phosphogluconolactonase

Sigma factor: sigB
